Organism: Homo sapiens
Category: Metabolic

## Description
Metabolites of Triclabendazole are predicted with biotransformer.

## Proteins
Cytochrome P450 3A4 (CYP3A4, P08684)

## Compounds and other labels in the diagram
Liver

## References
PMID 35536252

Pathway: Triclabendazole Predicted Metabolism Pathway new (PW176154)